Reaction: 5,6,7,8-tetrahydromethanopterin + NAD(P) = NAD(P)H + 7,8-dihydromethanopterin
Not balanced or not checked.
Compounds:
- 5,6,7,8-tetrahydromethanopterin (MNXM1103753; chebi:58103), C30H42N6O16P, charge -3, SMILES C[C@@H]1NC2=C(N[C@H]1[C@@H](C)NC1=CC=C(C[C@H](O)[C@H](O)[C@H](O)CO[C@H]3O[C@H](COP(=O)([O-])O[C@@H](CCC(=O)[O-])C(=O)[O-])[C@@H](O)[C@H]3O)C=C1)C(=O)NC(N)=N2
- NAD(P) (MNXM137; metacycM:NAD-P-OR-NOP), C21H25N7O14P2*, charge -1, SMILES [*]O[C@@H]1[C@H](O)[C@@H](COP(=O)([O-])OP(=O)([O-])OC[C@H]2O[C@@H]([N+]3=CC=CC(C(N)=O)=C3)[C@H](O)[C@@H]2O)O[C@H]1N1C=NC2=C(N)N=CN=C21
- NAD(P)H (MNXM162231; metacycM:NADH-P-OR-NOP), C21H26N7O14P2*, charge -2, SMILES [*]O[C@@H]1[C@H](O)[C@@H](COP(=O)([O-])OP(=O)([O-])OC[C@H]2O[C@@H](N3C=CCC(C(N)=O)=C3)[C@H](O)[C@@H]2O)O[C@H]1N1C=NC2=C1N=CN=C2N
- 7,8-dihydromethanopterin (MNXM3586; chebi:72788), C30H40N6O16P, charge -3, SMILES C[C@@H]1NC2=C(N=C1[C@@H](C)NC1=CC=C(C[C@H](O)[C@H](O)[C@H](O)CO[C@H]3O[C@H](COP(=O)([O-])O[C@@H](CCC(=O)[O-])C(=O)[O-])[C@@H](O)[C@H]3O)C=C1)C(=O)NC(N)=N2

The same reaction in each source database:
- MetaCyc: tetrahydromethanopterin + NAD(P)+ = 7,8-dihydromethanopterin + NAD(P)H + H+
- ModelSEED: H4MPT + NAD-P-OR-NOP = H+ + 7,8-Dihydromethanopterin + NADH-P-OR-NOP

Names: dihydromethanopterin reductase; dihydromethanopterin reductase [NAD(P)(+)]
EC numbers: 1.5.1.47 (dihydromethanopterin reductase [NAD(P)(+)])
Source identifiers: MetaCyc RXN-10029, ModelSEED rxn47358
MetaNetX MNXR116280
